Pathway figure: AOP network for steatosis
Paper: Adverse Outcome Pathway Networks I: Development and Applications. Dries Knapen, et al. Environ Toxicol Chem. 2018 Jun;37(6):1723-1733. PMC6004608, F3

Caption: AOP network for steatosis. The high level of crosstalk between the different receptors and associated signaling pathways complicates the use of existing high-throughput screening data as predictors of a steatotic outcome. This challenge was overcome by identifying a network topology converging into four key events (i.e., lipogenesis, and fatty acid uptake, efflux and oxidation) that were viewed as critical paths leading to steatosis. Assays measuring these points of convergence integrate the complex interplay of upstream events and translate them into measures that are more directly related to the adverse outcome. FA: fatty acid, TAG: triacylglycerol, PI3K: phosphatidylinositol-3-kinase, AKT: protein kinase B, PPAR: peroxisome proliferator-activated receptor, LXR: liver X receptor, CAR: constitutive androstane receptor, PXR: pregnane X receptor, FXR: farnesoid X receptor, RXR: retinoid X receptor.
